Ortholog: growth factor independent 1
KEGG ortholog K09223
Symbol: GFI1

[Diseases]
Neutropenic disorders (H00100)
Macrothrombocytopenia (H01740)

[Functional classification]
KEGG Orthology (KO) > Brite Hierarchies > Protein families: genetic information processing > Transcription factors
Transcription factors > Eukaryotic type > Zinc finger > Cys2His2 developmental/cell cycle regulators, Krueppel-like

[Genes in model organisms]
Homo sapiens (human): GFI1, GFI1B
Mus musculus (house mouse): Gfi1, Gfi1b
Caenorhabditis elegans (nematode): pag-3
Rattus norvegicus (rat): Gfi1, Gfi1b
Danio rerio (zebrafish): gfi1b, gfi1aa, gfi1ab

[References]
Knight RD and Shimeld SM. Identification of conserved C2H2 zinc-finger gene families in the Bilateria. Genome Biol 2:RESEARCH0016 (2001) doi:10.1186/gb-2001-2-5-research0016
Doan LL et al. Targeted transcriptional repression of Gfi1 by GFI1 and GFI1B in lymphoid cells. Nucleic Acids Res 32:2508-19 (2004) doi:10.1093/nar/gkh570
